dTDP-3-oxo-4,6-dideoxy-D-glucose
KEGG compound C11909
Also called: dTDP-3-oxo-4,6-dideoxy-alpha-D-glucose; dTDP-3-dehydro-4,6-dideoxy-alpha-D-glucopyranose; dTDP-3-keto-4,6-dideoxy-D-glucose; dTDP-3-keto-4,6-dideoxyglucose

Properties:
- Formula: C16H24N2O14P2
- Exact mass: 530.0703
- Mol weight: 530.31

Reactions:
- dTDP-3-oxo-4,6-dideoxy-D-glucose + L-Glutamate <=> dTDP-3-amino-3,4,6-trideoxy-D-glucose + 2-Oxoglutarate (R06426, EC 2.6.1.106)
- dTDP-4-amino-4,6-dideoxy-D-glucose + S-Adenosyl-L-methionine + Reduced acceptor <=> dTDP-3-oxo-4,6-dideoxy-D-glucose + Ammonia + L-Methionine + 5'-Deoxyadenosine + Acceptor (R08583, EC 4.3.1.30)

Pathways:
- Polyketide sugar unit biosynthesis (map00523)
- Metabolic pathways (map01100)
- Biosynthesis of secondary metabolites (map01110)
- Biosynthesis of nucleotide sugars (map01250)

Modules:
- dTDP-D-desosamine biosynthesis (M00797)

Cross-references:
- PubChem: 14071
- ChEBI: 27645 30906
- NIKKAJI: J2.250.875J
